Emr1: innate immunity interactions
Curated in InnateDB. Organism: Mus musculus.

- ELF1 physically interacts with Emr1 (physical interaction; Emr1 dna). electrophoretic mobility shift assay, PMID 15533720
- ELF4 physically interacts with Emr1 (physical interaction; Emr1 dna). electrophoretic mobility shift assay, PMID 15533720
- Sfpi1 interacts with Emr1 (physical association; Emr1 dna). chromatin immunoprecipitation assay, macrophage, peritoneal macrophage, PMID 15533720
- Sfpi1 physically interacts with Emr1 (physical interaction; Emr1 dna). electrophoretic mobility shift assay, PMID 15533720